# Lymphoblasts
Organism: Homo sapiens
Source: UniProt tissue, tissue

Members (12):
- ADA2, C9orf72, CUL7, FANCG, G6PD, GTF2I, HMGCL, PAX6, PPP3CA, SNRPN, SNURF, UBL5